Pathway: AMP biosynthesis via salvage pathway
Organism: Onion yellows phytoplasma (strain OY-M)

Class: Purine metabolism

Sub-pathway: AMP from ADP
Step 1 of 1: Adenylate kinase, gene adk (PAM_221), UniProt Q6YR01, EC 2.7.4.3
  AMP + ATP = 2 ADP [RHEA:12973]
  Location: Cytoplasm
  Function: Catalyzes the reversible transfer of the terminal phosphate group between ATP and AMP. Plays an important role in cellular energy homeostasis and in adenine nucleotide metabolism.
  Evidence for the pathway: by sequence model
